Possible Homo sapiens genes, matched automatically to the figure's text: SRC, TFAM, SIRT1, NRF1

Caption: The barrel-like structure of AβO forms ion channels in the cell membrane, allowing Ca2+ to enter the cell. Ca2+ binds to VDAC, regulating its permeability and inhibiting ATP release into the cytosol. Aβ/AβO enter the mitochondrial matrix (via TOM and TIM translocators localized on the outer and inner membranes) and interact directly with complex I of the respiratory chain, disrupting ETC function, decreasing ATP, and increasing ROS. The decrease in ATP leads to an increase in the (NAD+/NADH) ratio and activation of SIRT1. ROS production and the activation of JNK kinase are increased. SIRT1 and JNK penetrate the nucleus and activate PGC-1α. Serotonin regulation of mitochondrial biogenesis and function may be mediated by the 5-HT2A receptor and PGC-1α, the master modulator of mitochondrial biogenesis. Activation of the 5-HT2A receptor on neurons is accompanied by the stimulation of PGC-1α through several signaling pathways: (1) αq—PLCβ—IP3—IP3R—↑Ca2+—↑CaM—↑CN—NFAT; (2) PLCβ—DAG—PKC—JNK; (3) GRK—β-arrestin—β-arrestin/Src—MAPK—ERK1/2; (4) αq—PLCβ—IP3—IP3R—↑Ca2+—CaM—↑CaMK—CREB. Abbreviations: Aβ—amyloid-β; AβO—Aβ oligomer; αq—subunit of heterotrimer protein Gq; ATP—adenosine triphosphate; CaM—calmodulin; CaMK—calmodulin kinase; CN—calcineurin; CREB—cAMP-response element-binding protein; DAG—diacylglycerol; ERRa—estrogen-related receptor alpha; ERK—extracellular signal regulated kinase; ETC—electron transport chain; GRK—G-protein-coupled receptor kinases; 5-HT2A—serotonin G-protein-coupled receptor, subtype 2A; IP3—inositol trisphosphate; IP3R—receptor of inositol trisphosphate; mtDNA—mitochondrial DNA; JNK—Jun amino-terminal kinase; MAPK—mitogen-activated protein kinase; MBioG—mitochondrial biogenesis; NFAT—nuclear factor of activated T cells; NRF1/2—nuclear respiratory factors 1/2; PGC-1α—peroxisome proliferator-activated receptor gamma coactivator 1-alpha; PLCβ—phospholipase C β; PKC—protein kinase C; ROS—reactive oxygen species; SIRT1—NAD+-dependent deacetylase sirtuin-1; Src—non-receptor tyrosine kinase; TIM—inner-membrane translocase; TOM—outer-membrane translocase; TFAM—transcription factor A, mitochondrial; VDAC—voltage-dependent anion channel
Paper: Serotonergic Regulation in Alzheimer’s Disease. Lyudmila P. Dolgacheva, et al. Int J Mol Sci. 2025 Jun;26(11). PMC12154332, F1
Pathway figure: Barrel-like structure of ABO forms ion channels in the cell membrane, allowing Ca2+ to enter the cell
